CEL (Bile salt-activated lipase, P19835), Homo sapiens
======================================================

Lipid metabolism enzyme curated in SwissLipids (SLP:000000874). Curated reactions: 4.

- acetyl ester + H2O => aliphatic alcohol + H+ + acetate [RHEA:12958]
- 1,2,3-tri-(9Z-octadecenoyl)-glycerol + H2O => (9Z)-octadecenoate + di-(9Z)-octadecenoylglycerol + H+ [RHEA:38576]
- 1 Hexadecanoyl-9-hydroxyoctadecanoate ester + 1 H2O => 1 H+ + 1 hexadecanoate + 1 9-hydroxy-octadecanoate [RHEA:52053]
- 1 H2O + 1 9-(9Z-octadecenoyloxy)-octadecanoate => 1 H+ + 1 (9Z)-octadecenoate + 1 9-hydroxy-octadecanoate [RHEA:52049]